# U6 snRNA-associated Sm-like protein LSm2
KEGG ortholog K12621
Symbol: LSM2

Pathways:
- RNA degradation (map03018)
- Spliceosome (map03040)

Functional classification:
- KEGG Orthology (KO) > Brite Hierarchies > Protein families: genetic information processing > Messenger RNA biogenesis
- KEGG Orthology (KO) > Brite Hierarchies > Protein families: genetic information processing > Spliceosome
- Messenger RNA biogenesis > Eukaryotic type > mRNA surveillance and transport factors > mRNA cycle factors > P-body specific factors
- Messenger RNA biogenesis > Eukaryotic type > mRNA degradation factors > 5'-3' decay > Lsm complex
- Spliceosome > Complex B > U4/U6.U5 tri-snRNP components > LSm proteins
- Spliceosome > Complex C > U2 snRNP components > LSm proteins

Genes in model organisms:
- Homo sapiens (human): LSM2
- Mus musculus (house mouse): Lsm2
- Drosophila melanogaster (fruit fly): CG10418
- Caenorhabditis elegans (nematode): gut-2
- Saccharomyces cerevisiae (budding yeast): LSM2
- Arabidopsis thaliana (thale cress): LSM2
- Rattus norvegicus (rat): Lsm2
- Danio rerio (zebrafish): lsm2
- Schizosaccharomyces pombe (fission yeast): lsm2
- Oryza sativa japonica (Japanese rice): 4344686

Cross-references:
- COG: COG1958

References:
- Kufel J et al. Nuclear pre-mRNA decapping and 5' degradation in yeast require the Lsm2-8p complex. Mol Cell Biol 24:9646-57 (2004) doi:10.1128/MCB.24.21.9646-9657.2004
